Reaction: CTP (MNXM1103718) + MobA-M1-M2 (MNXM1137198) = Enzyme-ligand complex (MNXM162296)
Not balanced or not checked.
Compounds:
- CTP (MNXM1103718; chebi:37563), C9H12N3O14P3, charge -4, SMILES NC1=NC(=O)N([C@@H]2O[C@H](COP(=O)([O-])OP(=O)([O-])OP(=O)([O-])[O-])[C@@H](O)[C@H]2O)C=C1
- MobA-M1-M2 (MNXM1137198; sabiorkM:31438)
- Enzyme-ligand complex (MNXM162296; sabiorkM:29030)

The same reaction in each source database:
- SABIO-RK: CTP + MobA-M1-M2 = Enzyme-ligand complex

Names: molybdenum cofactor guanylyltransferase
EC numbers: 2.7.7.77 (molybdenum cofactor guanylyltransferase)
Source identifiers: SABIO-RK 15322
MetaNetX MNXR194782
